unm_tz294 (ZFIN:ZDB-GENE-070117-359)
GO-CAM causal activity model. Organism: Danio rerio.

Annotated activities:
- ZDB-GENE-070117-359 acts causally upstream of or within developmental pigmentation [mutant phenotype: PMID 9007256]